N4-(2,2-dimethyl-3-oxo-4H-pyrid(1,4)oxazin-6-yl)-5-fluoro-N2-(3,4,5-trimethoxyphenyl)-2,4-pyrimidinediamine
Homo sapiens, Comparative Toxicogenomics Database, MeSH C510788

N4-(2,2-dimethyl-3-oxo-4H-pyrid(1,4)oxazin-6-yl)-5-fluoro-N2-(3,4,5-trimethoxyphenyl)-2,4-pyrimidinediamine results in decreased expression of mRNA:
- BST2, CXCL10, IFI27, IFI35, IFIT1, IFIT3, IFITM1, IRF7, IRF9, ISG15, MX1, MX2, OAS2, RSAD2, SOCS3 (PMID 25487280)

N4-(2,2-dimethyl-3-oxo-4H-pyrid(1,4)oxazin-6-yl)-5-fluoro-N2-(3,4,5-trimethoxyphenyl)-2,4-pyrimidinediamine results in increased expression of mRNA:
- FABP4, GLI1, KLHL31, SFRP5, SHH, UCP1 (PMID 25487280)

N4-(2,2-dimethyl-3-oxo-4H-pyrid(1,4)oxazin-6-yl)-5-fluoro-N2-(3,4,5-trimethoxyphenyl)-2,4-pyrimidinediamine results in decreased phosphorylation of protein:
- AKT1, MAPK1, MAPK3, STAT1, STAT3 (PMID 25487280)

N4-(2,2-dimethyl-3-oxo-4H-pyrid(1,4)oxazin-6-yl)-5-fluoro-N2-(3,4,5-trimethoxyphenyl)-2,4-pyrimidinediamine results in increased expression of protein:
- MT-CO1, PRDM16, SDHA, UCP1 (PMID 25487280)

Interactions in context:
- N4-(2,2-dimethyl-3-oxo-4H-pyrid(1,4)oxazin-6-yl)-5-fluoro-N2-(3,4,5-trimethoxyphenyl)-2,4-pyrimidinediamine inhibits the reaction [Uric Acid results in increased cleavage of and results in increased secretion of IL1B protein] (PMID 29960001)
- N4-(2,2-dimethyl-3-oxo-4H-pyrid(1,4)oxazin-6-yl)-5-fluoro-N2-(3,4,5-trimethoxyphenyl)-2,4-pyrimidinediamine inhibits the reaction [Uric Acid results in increased phosphorylation of SYK protein] (PMID 29960001)
- N4-(2,2-dimethyl-3-oxo-4H-pyrid(1,4)oxazin-6-yl)-5-fluoro-N2-(3,4,5-trimethoxyphenyl)-2,4-pyrimidinediamine inhibits the reaction [TNF protein results in decreased expression of UCP1 mRNA] (PMID 25487280)
- cyclopamine inhibits the reaction [N4-(2,2-dimethyl-3-oxo-4H-pyrid(1,4)oxazin-6-yl)-5-fluoro-N2-(3,4,5-trimethoxyphenyl)-2,4-pyrimidinediamine results in increased expression of UCP1 mRNA] (PMID 25487280)

Effects on cell and tissue processes:
- N4-(2,2-dimethyl-3-oxo-4H-pyrid(1,4)oxazin-6-yl)-5-fluoro-N2-(3,4,5-trimethoxyphenyl)-2,4-pyrimidinediamine results in increased positive regulation of brown fat cell differentiation, in Adipose Tissue, Stem Cells (PMID 25487280)
- N4-(2,2-dimethyl-3-oxo-4H-pyrid(1,4)oxazin-6-yl)-5-fluoro-N2-(3,4,5-trimethoxyphenyl)-2,4-pyrimidinediamine results in increased positive regulation of brown fat cell differentiation, in Adipocytes, White (PMID 25487280)
